TestTemplate (Virtual Cell model, repository virtualcell/vcell)

cloned from 'Solver Suite 5.1 (BETA)' owned by user schaff
cloned from 'Solver Suite test_with_estimation' owned by user frm
cloned from 'Solver Suite beta' owned by user anu
cloned from 'Solver Suite' owned by user schaff
cloned from 'Site visit ' owned by user les

Compartments: cyt; nuc; EC; nm; pm

Species
- RanC_nuc [nuc]: initial 0.000449317
- RanC_cyt [cyt]: initial 0
- Ran_cyt [cyt]: initial 0
- C_cyt [cyt]: initial 0

Reactions
1. r0: RanC_cyt [cyt] <=> C_cyt [cyt] + Ran_cyt [cyt]
   rate = ((Kf * RanC_cyt) - ((Kr * C_cyt) * Ran_cyt))
   with Kf = 1 s-1, Kr = 1000 s-1.uM-1
   in cyt
2. flux0: RanC_cyt [cyt] <=> RanC_nuc [nuc]
   rate = (kfl * (RanC_cyt - RanC_nuc))
   with kfl = 2 um.s-1
   in nm